Ezh2: innate immunity interactions
Curated in InnateDB. Organism: Mus musculus.

Ezh2 interacts with Ifng (physical association; Ifng dna). chromatin immunoprecipitation assay, T-helper 1 cell, spleen, PMID 21624129
Ezh2 interacts with Il4 (physical association; Il4 dna). chromatin immunoprecipitation assay, T-helper 2 cell, spleen, PMID 21624129